Ortholog: glutathione dehydrogenase/transferase
KEGG ortholog K21888
Symbol: DHAR
EC: 1.8.5.1, 2.5.1.18

Reactions catalysed:
* Dehydroascorbate + 2 Glutathione <=> Glutathione disulfide + Ascorbate (R01108)
* RX + Glutathione <=> Halide + R-S-Glutathione (R03522)

Pathways:
* Ascorbate and aldarate metabolism (map00053)
* Glutathione metabolism (map00480)
* Metabolic pathways (map01100)

Functional classification:
* KEGG Orthology (KO) > Brite Hierarchies > Protein families: signaling and cellular processes > Transporters
* Enzymes > 1. Oxidoreductases > 1.8  Acting on a sulfur group of donors > 1.8.5  With a quinone or similar compound as acceptor > 1.8.5.1  glutathione dehydrogenase (ascorbate)
* Enzymes > 2. Transferases > 2.5  Transferring alkyl or aryl groups, other than methyl groups > 2.5.1  Transferring alkyl or aryl groups, other than methyl groups (only sub-subclass identified to date) > 2.5.1.18  glutathione transferase
* Transporters > Other transporters > Pores ion channels

Genes in model organisms:
* Arabidopsis thaliana (thale cress): AT1G19550, DHAR1, DHAR2, DHAR3
* Oryza sativa japonica (Japanese rice): 4337622, 4340581

Cross-references:
* GO: 0045174 0004364
* TC: 1.A.12.2.1

References:
* Dixon DP et al. Functional divergence in the glutathione transferase superfamily in plants. Identification of two classes with putative functions in redox homeostasis in Arabidopsis thaliana. J Biol Chem 277:30859-69 (2002) doi:10.1074/jbc.M202919200
* Noshi M et al. Arabidopsis dehydroascorbate reductase 1 and 2 modulate redox states of ascorbate-glutathione cycle in the cytosol in response to photooxidative stress. Biosci Biotechnol Biochem 81:523-533 (2017) doi:10.1080/09168451.2016.1256759
